Betaine biosynthesis via choline pathway in Escherichia coli O6:H1 (strain CFT073 / ATCC 700928 / UPEC)

Class: Amine and polyamine biosynthesis

Regulator: HTH-type transcriptional regulator BetI, gene betI (c0433), UniProt Q8FKI7
  Function: Repressor involved in the biosynthesis of the osmoprotectant glycine betaine. It represses transcription of the choline transporter BetT and the genes of BetAB involved in the synthesis of glycine betaine (By similarity).

Sub-pathway: betaine aldehyde from choline (cytochrome c reductase route)
Step 1 of 1: Oxygen-dependent choline dehydrogenase, gene betA (c0431), UniProt Q8FKI9, EC 1.1.99.1, 1.2.1.8
  choline + A = betaine aldehyde + AH2 [RHEA:17433]
  betaine aldehyde + NAD(+) + H2O = glycine betaine + NADH + 2 H(+) [RHEA:15305]
  Cofactors: FAD
  Location: Cell membrane; Peripheral membrane protein
  Function: Involved in the biosynthesis of the osmoprotectant glycine betaine. Catalyzes the oxidation of choline to betaine aldehyde and betaine aldehyde to glycine betaine at the same rate.
  Evidence for the pathway: by sequence model

Sub-pathway: betaine from betaine aldehyde
Step 1 of 1: Betaine aldehyde dehydrogenase, gene betB (c0432), UniProt Q8FKI8, EC 1.2.1.8
  betaine aldehyde + NAD(+) + H2O => glycine betaine + NADH + 2 H(+) [RHEA:15305]
  Cofactors: K(+)
  Evidence for the pathway: by sequence model
